COL5A2 mutation
KEGG variant 1290v1, Homo sapiens
Type: Loss of function
Gene: COL5A2  collagen alpha-2(V) chain preproprotein

## Variations
* mutations; OmimVar: 120190

## Networks
* Cytoskeleton in muscle cells (nt06539)

## Diseases
* Ehlers-Danlos syndrome (H00802)

## References
* Symoens S et al. Comprehensive molecular analysis demonstrates type V collagen mutations in over 90% of patients with classic EDS and allows to refine diagnostic criteria. Hum Mutat 33:1485-93 (2012) PMID:22696272
